A drug group

Class
  Antineoplastic
  DG01918  Tyrosine kinase inhibitor
  DG01917  Receptor tyrosine kinase inhibitor
  Metabolizing enzyme substrate
  DG01633  CYP3A/CYP3A4 substrate

Name of this drug group: Quizartinib
KEGG drug group DG01364

Members
  D09955  Quizartinib (USAN/INN)
  D09956  Quizartinib dihydrochloride (USAN); Quizartinib hydrochloride (JAN)  <JP/US>

Comment
  ATC code: L01EX11
